Kinase: Flt3 (FMS-like tyrosine kinase 3)
Organism: Mus musculus
Source: PhosphoSitePlus kinase-substrate dataset
Notation: residue and position, then seven residues on each side, with modifiable residues in lower case

Substrates (1):
- Flt3 (FMS-like tyrosine kinase 3): Y592 PLDNEyFyVDFRDYE (in vivo)
